Organism: Galdieria sulphuraria (Red alga)

Sub-pathway: alpha-D-mannose 1-phosphate from D-fructose 6-phosphate
Step 2 of 2: Phosphomannomutase, gene PMM, UniProt M2VWL5, EC 5.4.2.8
  alpha-D-mannose 1-phosphate = D-mannose 6-phosphate [RHEA:11140] PMID:9003801
  Cofactors: Mg(2+)
  Location: Cytoplasm
  Evidence for the pathway: experimental (PMID:9003801)

Pathway: GDP-alpha-D-mannose biosynthesis (nucleotide-sugar biosynthesis) in Galdieria sulphuraria (Red alga).
